Reactions recorded in ECMDB (Escherichia coli K-12 MG1655)

S-adenosyl-L-methionine + guanine(1207) in 16S rRNA => S-Adenosylhomocysteine + N(2)-methylguanine(1207) in 16S rRNA (PMID 22102590)
S-adenosyl-L-methionine + guanine(966) in 16S rRNA => S-Adenosylhomocysteine + N(2)-methylguanine(966) in 16S rRNA (PMID 22102590)
S-adenosyl-L-methionine + uracil(1498) in 16S rRNA => S-Adenosylhomocysteine + N(3)-methyluracil(1498) in 16S rRNA (PMID 22102590)
S-adenosyl-L-methionine + cytosine(1407) in 16S rRNA => S-Adenosylhomocysteine + 5-methylcytosine(1407) in 16S rRNA (PMID 22102590)
S-adenosyl-L-methionine + guanine(527) in 16S rRNA => S-Adenosylhomocysteine + N(7)-methylguanine(527) in 16S rRNA (PMID 22102590)
S-adenosyl-L-methionine + cytosine(1402) in 16S rRNA => S-Adenosylhomocysteine + N(4)-methylcytosine(1402) in 16S rRNA (PMID 22102590)
S-adenosyl-L-methionine + cytidine(1402) in 16S rRNA => S-Adenosylhomocysteine + 2'-O-methylcytidine(1402) in 16S rRNA (PMID 22102590)
S-adenosyl-L-methionine + guanine(1516) in 16S rRNA => S-Adenosylhomocysteine + N(2)-methylguanine(1516) in 16S rRNA (PMID 22102590)
Adenosine triphosphate + RNA 3'-terminal-phosphate => Adenosine monophosphate + Pyrophosphate + RNA terminal-2',3'-cyclic-phosphate (PMID 22102590)
Uracil + FMNH(2) + Oxygen => Ureidoacrylate peracid + Flavin Mononucleotide + Water (PMID 22102590)
L-Homoserine + NADP <=> L-Aspartate-semialdehyde + Hydrogen ion + NADPH (R01775; PMID 21988831)
Thymine + FMNH(2) + Oxygen => (Z)-2-Methyl-ureidoacrylate peracid + Flavin Mononucleotide + Water (PMID 22102590)
Ureidoacrylate peracid + Water => Peroxyaminoacrylate + Ammonia (PMID 22102590)
(Z)-3-Ureidoacrylate + Water => 3-Aminoacrylate + Carbon dioxide + Ammonia (PMID 22102590)
(Z)-2-Methyl-ureidoacrylate peracid + Water => (Z)-2-Methyl-peroxyaminoacrylate + Carbon dioxide + Ammonia (PMID 22102590)
3-Aminoacrylate + Water => Malonic acid + Ammonia (PMID 22102590)
3-Hydroxypropanoate + NADP => Malonic semialdehyde + NADPH (PMID 22102590)
FMNH(2) + NAD => Flavin Mononucleotide + NADH (PMID 22102590)
Succinic acid semialdehyde + NAD(P)(+) + Water => Succinic acid + NAD(P)H (PMID 22102590)
NAD + NADPH <=> NADH + NADP (R00112; PMID 22102590, 21988831)
(S)-Methylmalonyl-CoA => Propionyl-CoA + Carbon dioxide (PMID 22102590)
L-seryl-tRNA(Sec) + Phosphoroselenoic acid => L-selenocysteinyl-tRNA(Sec) + Inorganic phosphate (PMID 22102590)
Adenosine triphosphate + Hydrogen selenide + Water => Adenosine monophosphate + Phosphoroselenoic acid + Inorganic phosphate (PMID 22102590)
5-Methylaminomethyl-2-thiouridine + Phosphoroselenoic acid => 5-Methylaminomethyl-2-selenouridine + Inorganic phosphate (PMID 22102590)
3-Phospho-D-glycerate + NAD => Phosphohydroxypyruvic acid + NADH (R01513; PMID 22102590)
D-2-Hydroxyglutaric acid + NAD => Oxoglutaric acid + NADH (PMID 22102590)
O-Phospho-D-serine + Water => L-Serine + Inorganic phosphate (PMID 22102590)
Phosphoserine + Oxoglutaric acid => Phosphohydroxypyruvic acid + L-Glutamate (PMID 22102590)
O-Phospho-4-hydroxy-L-threonine + Oxoglutaric acid => 2-Oxo-3-hydroxy-4-phosphobutanoic acid + L-Glutamate (PMID 22102590)
S-Formylglutathione + Water => Glutathione + Formic acid (PMID 22102590)
3-Dehydro-L-gulonate 6-phosphate => L-Xylulose 5-phosphate + Carbon dioxide (PMID 22102590)
2 superoxide + 2 Hydrogen ion => Oxygen + Hydrogen peroxide (PMID 22102590)
S-adenosyl-L-methionine => (5-deoxy-5-adenosyl)(3-aminopropyl)-methylsulfonium salt + Carbon dioxide (PMID 22102590)
S-Adenosylmethioninamine + Putrescine => 5'-Methylthioadenosine + Spermidine (PMID 22102590)
Guanosine 3',5'-bis(diphosphate) + Water => Guanosine diphosphate + Pyrophosphate (PMID 22102590)
Sorbitol-6-phosphate + NAD => Fructose 6-phosphate + NADH (PMID 22102590)
An alkanesufonate (R-CH(2)-SO(3)H) + FMNH(2) + Oxygen => an aldehyde (R-CHO) + Flavin Mononucleotide + Sulfite + Water (PMID 22102590)
FMNH(2) + NADP => Flavin Mononucleotide + NADPH (PMID 22102590)
Adenosine triphosphate + Succinic acid + CoA => ADP + Inorganic phosphate + Succinyl-CoA (PMID 22102590)
Sucrose + Inorganic phosphate => D-Fructose + Alpha-D-glucose 1-phosphate (PMID 22102590)
Water + NAD <=> Adenosine monophosphate + 2 Hydrogen ion + Nicotinamide ribotide + NMN (R00103; PMID 21988831)
Selenocysteine + reduced acceptor => Hydrogen selenide + L-Alanine + acceptor (PMID 22102590)
Myo-inositol phosphate + Water => Myoinositol + Inorganic phosphate (PMID 22102590)
Sugar phosphate + Water => Sucrose + Inorganic phosphate (PMID 22102590)
Adenosine triphosphate + L-Cysteine + tRNA(Cys) => Adenosine monophosphate + Pyrophosphate + L-cysteinyl-tRNA(Cys) (PMID 22102590)
Adenosine triphosphate + L-Aspartic acid + tRNA(Asp) => Adenosine monophosphate + Pyrophosphate + L-aspartyl-tRNA(Asp) (PMID 22102590)
Isopropylmaleate + Water <=> 2-Isopropylmalic acid (R03968; PMID 22102590, 21988831)
Acetyl-CoA + Glyoxylic acid + Water <=> Coenzyme A + Hydrogen ion + L-Malic acid (R00472; PMID 21988831)
Adenosine triphosphate + L-Glutamate + tRNA(Glu) => Adenosine monophosphate + Pyrophosphate + L-glutamyl-tRNA(Glu) (PMID 22102590)
Adenosine triphosphate + L-Phenylalanine + tRNA(Phe) => Adenosine monophosphate + Pyrophosphate + L-phenylalanyl-tRNA(Phe) (PMID 22102590)
Adenosine triphosphate + Glycine + tRNA(Gly) => Adenosine monophosphate + Pyrophosphate + glycyl-tRNA(Gly) (PMID 22102590)
Adenosine triphosphate + L-Histidine + tRNA(His) => Adenosine monophosphate + Pyrophosphate + L-histidyl-tRNA(His) (PMID 22102590)
Adenosine triphosphate + L-Isoleucine + tRNA(Ile) => Adenosine monophosphate + Pyrophosphate + L-isoleucyl-tRNA(Ile) (PMID 22102590)
Adenosine triphosphate + L-Lysine + tRNA(Lys) => Adenosine monophosphate + Pyrophosphate + L-lysyl-tRNA(Lys) (PMID 22102590)
5-Methyltetrahydrofolic acid + L-Homocysteine <=> Hydrogen ion + L-Methionine + Tetrahydrofolic acid (R00946; PMID 22102590, 21988831)
Adenosine triphosphate + L-Methionine + tRNA(Met) => Adenosine monophosphate + Pyrophosphate + L-methionyl-tRNA(Met) (PMID 22102590)
Adenosine triphosphate + L-Asparagine + tRNA(Asn) => Adenosine monophosphate + Pyrophosphate + L-asparaginyl-tRNA(Asn) (PMID 22102590)
Adenosine triphosphate + L-Proline + tRNA(Pro) => Adenosine monophosphate + Pyrophosphate + L-prolyl-tRNA(Pro) (PMID 22102590)
Adenosine triphosphate + L-Arginine + tRNA(Arg) => Adenosine monophosphate + Pyrophosphate + L-arginyl-tRNA(Arg) (PMID 22102590)
Adenosine triphosphate + L-Serine + tRNA(Ser) => Adenosine monophosphate + Pyrophosphate + L-seryl-tRNA(Ser) (PMID 22102590)